Relations of Homo sapiens MDK in Comparative Toxicogenomics Database, through Pathway Commons
This database curates links between chemicals and genes. Its gene-to-gene pairs are inferred by rule, often only because both genes are linked to the same chemical, so the cited papers may not show a direct effect.

MDK changes the state of AKT1 [PMID 1374684, 1381348, 2466336, 2833705, 7543144, 7624799 and 116 more]; NUPR1 [PMID 21233844].
MDK controls expression of NUPR1 [PMID 21233844]; TRIB3 [PMID 21233844].
MDK has its expression controlled by FGF2 [PMID 37664457].
MDK has its state changed by ARSB [PMID 12221095, 29794138].
MDK is affected by 17beta-estradiol [PMID 22574217]; 2,3,7,8-tetrachlorodibenzodioxine [PMID 11007951, 21215274]; 4-hydroxyphenyl retinamide [PMID 16671099, 28973697]; CH-223191 [PMID 28655636]; N-Nitrosopyrrolidine [PMID 32234424]; O-methyleugenol [PMID 32234424]; Selenium [PMID 19244175]; Vitamin E [PMID 19244175]; aflatoxin B1 [PMID 22100608]; all-trans-retinoic acid [PMID 16604517, 17138961, 23724009, 23830798]; antimycin A [PMID 33512557]; aristolochic acid A [PMID 33212167]; arsenite(3-) [PMID 23974009]; atrazine [PMID 22378314]; azoxystrobin [PMID 33512557]; benzo[a]pyrene [PMID 20106945, 22228805, 27901495, 32234424]; bicalutamide [PMID 15638997]; bisphenol A [PMID 25181051, 30903817]; butan-1-ol [PMID 29432896]; carmustine [PMID 15980968]; chondroitin sulfate; cisplatin [PMID 27392435]; cycloheximide [PMID 11007951]; cyclosporin A [PMID 25562108]; cytarabine [PMID 21198554].
MDK is affected by dermatan sulfate; dexamethasone [PMID 25047013]; diazinon [PMID 22964155]; dioxygen [PMID 17914565]; disodium selenite [PMID 18175754]; doxorubicin [PMID 29803840]; enzalutamide [PMID 30940724]; fenpyroximate [PMID 33512557]; genistein [PMID 19371625]; gossypol [PMID 19825521]; nickel sulfate [PMID 22714537]; perfluorooctanoic acid [PMID 36326898]; phenytoin [PMID 14741686]; picoxystrobin [PMID 33512557]; piroxicam [PMID 21858171]; pyrimidifen [PMID 33512557]; quercetin [PMID 21632981]; silicon dioxide [PMID 25895662]; sunitinib [PMID 31533062]; tamibarotene [PMID 17229644]; tebufenpyrad [PMID 33512557]; temozolomide [PMID 31758290]; thifluzamide [PMID 33512557]; troglitazone [PMID 19140230]; valproic acid [PMID 29154799].
MDK is affected by zearalenone [PMID 19371625]; zoledronic acid [PMID 19825521].